Jph3 (MGI:MGI:1891497)
Organism: Mus musculus
Type: Gene Ontology causal activity model

Annotated activities:
- Jph3 acts causally upstream of or within neuromuscular process controlling balance [genetic interaction: PMID 17347645]
- Jph3 acts causally upstream of or within regulation of neuronal synaptic plasticity [genetic interaction: PMID 17347645]
- Jph3 acts causally upstream of or within locomotion [mutant phenotype: PMID 11906164]
- Jph3 acts causally upstream of or within learning [genetic interaction: PMID 17347645]
Other statements:
- Jph3 (located in membrane) [author statement supported by traceable reference: PMID 11906164]